Regulator: BUB1 (BUB1 mitotic checkpoint serine/threonine kinase)
Species: Homo sapiens
Database: CollecTRI2
Regulator class: candidate transcription cofactor
Content: signed links from curated resources and from text mining of abstracts (ExTRI2); counts in brackets are statements of an increase or a decrease

Activated targets (6):
- AURKC (aurora kinase C): ExTRI2 (2 up, 0 down); PMID 21646403, 22033440
- MAD2L1 (mitotic arrest deficient 2 like 1): ExTRI2; PMID 36934097
- SGO1 (shugoshin 1): ExTRI2; PMID 24112985, 19015261
- SMAD2 (SMAD family member 2): ExTRI2; PMID 35255180
- SMAD3 (SMAD family member 3): ExTRI2; PMID 35255180
- SVIL (supervillin): ExTRI2; PMID 20309963

Repressed targets (6):
- F3 (coagulation factor III, tissue factor): ExTRI2; PMID 29608549
- EGFR (epidermal growth factor receptor): ExTRI2; PMID 37399454
- BAX (BCL2 associated X, apoptosis regulator): ExTRI2 (0 up, 2 down); PMID 19252416, 19242126
- APC (APC regulator of Wnt signaling pathway): ExTRI2 (0 up, 2 down); PMID 16046481, 26912231
- CDC20 (cell division cycle 20): ExTRI2 (1 up, 2 down); PMID 26912231, 15525512, 36934097
- BBC3 (BCL2 binding component 3): ExTRI2 (0 up, 2 down); PMID 19252416, 19242126

Targets with no sign in the literature, given a positive sign by the database's default rules (5):
- AURKB (aurora kinase B): ExTRI2; PMID 32027339
- BUB1B (BUB1 mitotic checkpoint serine/threonine kinase B): ExTRI2; PMID 27457023, 9889005
- BUB3 (BUB3 mitotic checkpoint protein): ExTRI2; PMID 29978915, 27457023
- KNL1 (kinetochore scaffold 1): ExTRI2; PMID 26581576
- SPDL1 (spindle apparatus coiled-coil protein 1): ExTRI2; PMID 35664322
